MRPL47
Organism: Homo sapiens

Complexes listed under this subunit:
1. MRPL33, MRPL3, MRPL19, MRPL28, MRPL23, MRPL2, MRPL14, MRPL21, MRPL10, MRPL30, MRPL24, MRPL38, MRPL34, MRPL32, MRPL20, MRPL13, MRPL9, MRPL4, MRPL37, MRPL18, MRPL47, MRPL17, MRPL22, MRPL16, MRPL35, MRPL15, MRPL27, MRPL11 [PDB; PDB:8qu1]
2. 39S ribosomal subunit, mitochondrial: MRPL33, MRPL3, MRPL19, MRPL12, LACTB, MRPL28, MRPL49, MRPL23, MRPL51, MRPL2, MRPL54, MRPL14, MRPL21, MRPL55, MRPL10, MRPL52, MRPL41, MRPL50, MRPL43, MRPL30, MRPL24, MRPL38, MRPL53, MRPL48, MRPL34, MRPL32, MRPL20, MRPL13, MRPL9, MRPL4, MRPL1, MRPL37, MRPL18, MRPL46, MRPL44, MRPL47, MRPL40, MRPL17, MRPL22, MRPL16, MRPL39, MRPL35, MRPL15, MRPL36, MRPL27, MRPL11, MRPL42 [Compleat; PMID 14681386]
3. 39S ribosomal subunit, mitochondrial: MRPL33, MRPL3, MRPL19, MRPL12, LACTB, MRPL28, MRPL49, MRPL23, MRPL51, MRPL2, MRPL54, MRPL14, MRPL21, MRPL55, MRPL10, MRPL52, MRPL41, MRPL50, MRPL43, MRPL30, MRPL24, MRPL38, MRPL53, MRPL48, MRPL34, MRPL45, MRPL32, MRPL20, MRPL13, MRPL9, MRPL4, MRPL1, MRPL37, MRPL18, MRPL46, MRPL44, MRPL47, MRPL40, MRPL17, MRPL22, MRPL16, MRPL39, MRPL35, MRPL15, MRPL36, MRPL27, MRPL11, MRPL42 [CORUM; PMID 14681386]
4. 55S ribosome, mitochondrial: MRPS12, MRPS14, MRPL33, MRPL3, MRPL19, DAP3, MRPL12, MRPS22, MRPS25, MRPS10, MRPS35, MRPS5, KGD4, MRPS11, MRPS15, MRPS21, MRPS34, MRPS6, MRPS9, LACTB, MRPL28, MRPL49, MRPL23, MRPL51, MRPL2, MRPL54, MRPL14, MRPL21, MRPL55, MRPL10, MRPL52, MRPL41, MRPL50, MRPL43, MRPL30, MRPS27, MRPS31, MRPL24, MRPL38, MRPS24, MRPL53, MRPL48, MRPL34, MRPL32, MRPL20, MRPL13, MRPL9, MRPL4, MRPL1, MRPS26, MRPL37, MRPL18, MRPL46, MRPL44, MRPL47, MRPS30, MRPL40, MRPL17, MRPS18A, MRPL22, MRPL16, MRPL39, MRPL35, MRPL15, MRPL36, MRPL27, MRPS33, MRPS28, MRPS17, MRPS7, MRPS2, MRPL11, MRPS16, MRPS18C, MRPS23, MRPS18B, MRPL42 [Compleat; PMID 14681386]
5. 55S ribosome, mitochondrial: MRPS12, MRPS14, MRPL33, MRPL3, MRPL19, DAP3, MRPL12, MRPS22, MRPS25, MRPS10, MRPS35, MRPS5, KGD4, MRPS11, MRPS15, MRPS21, MRPS34, MRPS6, MRPS9, LACTB, MRPL28, MRPL49, MRPL23, MRPL51, MRPL2, MRPL54, MRPL14, MRPL21, MRPL55, MRPL10, MRPL52, MRPL41, MRPL50, MRPL43, MRPL30, MRPS27, MRPS31, MRPL24, MRPL38, MRPS24, MRPL53, MRPL48, MRPL34, MRPL45, MRPL32, MRPL20, MRPL13, MRPL9, MRPL4, MRPL1, MRPS26, MRPL37, MRPL18, MRPL46, MRPL44, MRPL47, MRPS30, MRPL40, MRPL17, MRPS18A, MRPL22, MRPL16, MRPL39, MRPL35, MRPL15, MRPL36, MRPL27, MRPS33, MRPS28, MRPS17, MRPS7, MRPS2, MRPL11, MRPS16, MRPS18C, MRPS23, MRPS18B, MRPL42 [CORUM; PMID 14681386]